Mgst1 (MGI:MGI:1913850)
Organism: Mus musculus
Type: Gene Ontology causal activity model

Annotated activities:
- Mgst1 has glutathione transferase activity [direct assay: PMID 10767383]
- Mgst1 acts causally upstream of or within glutathione metabolic process [direct assay: PMID 10767383]
Other statements:
- Mgst1 (located in mitochondrial inner membrane) [high throughput direct assay: PMID 12865426]
- Mgst1 (located in mitochondrion (part of brain)) [high throughput direct assay: PMID 14651853]
- Mgst1 (located in mitochondrion (part of heart)) [high throughput direct assay: PMID 14651853]
- Mgst1 (located in mitochondrion (part of liver)) [high throughput direct assay: PMID 14651853]
- Mgst1 (located in mitochondrion (part of metanephros)) [high throughput direct assay: PMID 14651853]